Organism: Homo sapiens
Type: enzyme
Location: Single-pass membrane protein; Mitochondrion inner membrane; Matrix side
General function: Involved in NADH dehydrogenase (ubiquinone) activity
Specific function: Accessory subunit of the mitochondrial membrane respiratory chain NADH dehydrogenase (Complex I), that is believed not to be involved in catalysis. Complex I functions in the transfer of electrons from NADH to the respiratory chain. The immediate electron acceptor for the enzyme is believed to be ubiquinone
Domains: NDUF_C2 (PF06374)

Associated metabolites:
NADH; Sulfide; Fe2+; NAD; FAD; QH2; Ubiquinone-1; Ubiquinone-2; 8-Hydroxycarvedilol (PMID 10666308)

Gene Ontology:
Component: membrane; cell part; mitochondrial inner membrane; organelle inner membrane; organelle membrane
Function: nadh dehydrogenase (ubiquinone) activity; nadh dehydrogenase activity; oxidoreductase activity; nadh dehydrogenase (quinone) activity; oxidoreductase activity, acting on nadh or nadph; catalytic activity
Process: metabolic process; cellular metabolic process; mitochondrial electron transport, nadh to ubiquinone; respiratory electron transport chain; electron transport chain; generation of precursor metabolites and energy

References:
PMID 15489334, PMID 19608861, PMID 11230166, PMID 11042152, PMID 9878551, PMID 12611891

Protein: NADH dehydrogenase [ubiquinone] 1 subunit C2 (gene NDUFC2, UniProt O95298, HMDBP00170, locus 11q14.1); also called CI-B14.5b, Complex I-B14.5b, HLC-1, Human lung cancer oncogene 1 protein, NADH-ubiquinone oxidoreductase subunit B14.5b